Relations between molecules in a Homo sapiens pathway from PathBank.
These relations were computed from reaction records, so a cited paper may support only one of the underlying steps.

Each of ATP1A1, ATP1A2, ATP1A3, ATP1A4, ATP1B1, ATP1B2, ATP1B3 catalyses a step that precedes the step catalysed by SCN5A, SCNN1A, SCNN1B, SCNN1D, SCNN1G [PMID 1309946, 1325650, 2430951, 2477373, 2559024, 2838329 and 51 more]; SLC12A1 [PMID 2430951, 2477373, 2559024, 2838329, 7629105, 8640224 and 17 more]; SLC12A3 [PMID 2430951, 2477373, 2559024, 2838329, 8528245, 8670281 and 16 more]; SLC12A6 [PMID 2430951, 2477373, 2559024, 2838329, 8663127, 8798450 and 20 more]; SLC1A1 [PMID 2430951, 2477373, 2559024, 2838329, 7521911, 7791878 and 22 more]; SLC38A4 [PMID 1348489, 1376926, 7534987, 8833915, 8954799, 9159180 and 12 more]; SLC3A2 [PMID 1348489, 1376926, 2430951, 2477373, 2559024, 2838329 and 31 more]; SLC6A20 [PMID 2430951, 2477373, 2559024, 2838329, 8798450, 8833915 and 16 more]; SLC7A6 [PMID 2430951, 2477373, 2559024, 2838329, 8798450, 8833915 and 16 more]; SLC7A7 [PMID 2430951, 2477373, 2559024, 2838329, 8798450, 8833915 and 19 more]; SNTA1, SNTB1, SNTB2.
CLCNKA catalyses a step that precedes the step catalysed by SLC12A1 [PMID 1315307, 1321750, 1379744, 1664410, 1849271, 2155780 and 51 more]; SLC12A3 [PMID 1315307, 1321750, 1379744, 1664410, 1849271, 2155780 and 51 more]; SLC6A20.
CLIC2 catalyses a step that precedes the step catalysed by SLC12A1, SLC12A3, SLC6A20.
FXYD2 catalyses a step that precedes the step catalysed by SCN5A, SCNN1A, SCNN1B, SCNN1D, SCNN1G [PMID 1309946, 1325650, 2430951, 2477373, 2559024, 2838329 and 51 more]; SLC12A1 [PMID 2430951, 2477373, 2559024, 2838329, 7629105, 8640224 and 11 more]; SLC12A3 [PMID 2430951, 2477373, 2559024, 2838329, 8528245, 8798450 and 11 more]; SLC12A6 [PMID 2430951, 2477373, 2559024, 2838329, 8663127, 8798450 and 13 more]; SLC1A1 [PMID 2430951, 2477373, 2559024, 2838329, 7521911, 7791878 and 18 more]; SLC38A4, SNTA1, SNTB1, SNTB2; SLC3A2, SLC7A7 [PMID 2430951, 2477373, 2559024, 2838329, 8798450, 8918259 and 13 more]; SLC6A20 [PMID 2430951, 2477373, 2559024, 2838329, 8798450, 8918259 and 9 more]; SLC7A6 [PMID 2430951, 2477373, 2559024, 2838329, 8798450, 8918259 and 9 more].
HCN4 catalyses a step that precedes the step catalysed by SCN5A, SCNN1A, SCNN1B, SCNN1D, SCNN1G, SLC12A3, SLC12A6, SLC1A1, SLC38A4, SLC3A2, SLC6A20, SLC7A6, SLC7A7, SNTA1, SNTB1, SNTB2; SLC12A1 [PMID 7629105, 8640224, 9023774, 9230439, 9355073, 9452476 and 55 more].
Each of SCN5A, SCNN1A, SCNN1B, SCNN1D, SCNN1G catalyses a step that precedes the step catalysed by ATP1A1, ATP1A2, ATP1A3, ATP1A4, ATP1B1, ATP1B2, ATP1B3, FXYD2 [PMID 1309946, 1325650, 2430951, 2477373, 2559024, 2838329 and 51 more]; HCN4.
SLC12A1 catalyses a step that precedes the step catalysed by ATP1A1, ATP1A2, ATP1A3, ATP1A4, ATP1B1, ATP1B2, ATP1B3 [PMID 2430951, 2477373, 2559024, 2838329, 7629105, 8640224 and 15 more]; CLCNKA [PMID 1315307, 1321750, 1379744, 1664410, 1849271, 2155780 and 49 more]; CLIC2; FXYD2 [PMID 2430951, 2477373, 2559024, 2838329, 7629105, 8640224 and 9 more]; HCN4 [PMID 7629105, 8640224, 9023774, 9230439, 9452476, 9831708 and 53 more]; SLC12A6 [PMID 7629105, 8640224, 8663127, 10187864, 10347194, 10600773 and 7 more].
SLC12A3 catalyses a step that precedes the step catalysed by ATP1A1, ATP1A2, ATP1A3, ATP1A4, ATP1B1, ATP1B2, ATP1B3 [PMID 2430951, 2477373, 2559024, 2838329, 8528245, 8670281 and 14 more]; CLCNKA [PMID 1315307, 1321750, 1379744, 1664410, 1849271, 2155780 and 49 more]; CLIC2, HCN4; FXYD2 [PMID 2430951, 2477373, 2559024, 2838329, 8528245, 8798450 and 9 more]; SLC12A6 [PMID 8528245, 8663127, 8670281, 8812482, 10187864, 10347194 and 7 more].
SLC12A6 catalyses a step that precedes the step catalysed by ATP1A1, ATP1A2, ATP1A3, ATP1A4, ATP1B1, ATP1B2, ATP1B3 [PMID 2430951, 2477373, 2559024, 2838329, 8663127, 8798450 and 19 more]; FXYD2 [PMID 2430951, 2477373, 2559024, 2838329, 8663127, 8798450 and 12 more]; HCN4; SLC12A1 [PMID 7629105, 8640224, 8663127, 9355073, 9585600, 10187864 and 8 more]; SLC12A3 [PMID 8528245, 8663127, 8670281, 8812482, 10187864, 10347194 and 8 more]; SLC6A20 [PMID 8663127, 10187864, 10347194, 10600773, 12657561, 12739168 and 6 more].
SLC1A1 catalyses a step that precedes the step catalysed by ATP1A1, ATP1A2, ATP1A3, ATP1A4, ATP1B1, ATP1B2, ATP1B3 [PMID 2430951, 2477373, 2559024, 2838329, 7521911, 7791878 and 19 more]; FXYD2 [PMID 2430951, 2477373, 2559024, 2838329, 7521911, 7791878 and 15 more]; HCN4.
SLC38A4 catalyses a step that precedes the step catalysed by ATP1A1, ATP1A2, ATP1A3, ATP1A4, ATP1B1, ATP1B2, ATP1B3 [PMID 1348489, 1376926, 7534987, 8833915, 8954799, 9159180 and 12 more]; FXYD2, HCN4.
SLC3A2 catalyses a step that precedes the step catalysed by ATP1A1, ATP1A2, ATP1A3, ATP1A4, ATP1B1, ATP1B2, ATP1B3 [PMID 1348489, 1376926, 2430951, 2477373, 2559024, 2838329 and 27 more]; FXYD2 [PMID 2430951, 2477373, 2559024, 2838329, 8798450, 8918259 and 9 more]; HCN4.
SLC6A20 catalyses a step that precedes the step catalysed by ATP1A1, ATP1A2, ATP1A3, ATP1A4, ATP1B1, ATP1B2, ATP1B3 [PMID 2430951, 2477373, 2559024, 2838329, 8798450, 8833915 and 15 more]; CLCNKA, CLIC2, HCN4; FXYD2 [PMID 2430951, 2477373, 2559024, 2838329, 8798450, 8918259 and 8 more]; SLC12A6 [PMID 8663127, 10187864, 10347194, 10600773, 12657561, 12739168 and 6 more].
SLC7A6 catalyses a step that precedes the step catalysed by ATP1A1, ATP1A2, ATP1A3, ATP1A4, ATP1B1, ATP1B2, ATP1B3 [PMID 2430951, 2477373, 2559024, 2838329, 8798450, 8833915 and 16 more]; FXYD2 [PMID 2430951, 2477373, 2559024, 2838329, 8798450, 8918259 and 9 more]; HCN4.
SLC7A7 catalyses a step that precedes the step catalysed by ATP1A1, ATP1A2, ATP1A3, ATP1A4, ATP1B1, ATP1B2, ATP1B3 [PMID 2430951, 2477373, 2559024, 2838329, 8798450, 8833915 and 15 more]; FXYD2 [PMID 2430951, 2477373, 2559024, 2838329, 8798450, 8918259 and 9 more]; HCN4.
Each of SNTA1, SNTB1, SNTB2 catalyses a step that precedes the step catalysed by ATP1A1, ATP1A2, ATP1A3, ATP1A4, ATP1B1, ATP1B2, ATP1B3, FXYD2, HCN4.
Each of ATP1A1, ATP1A2, ATP1A3, ATP1A4, ATP1B1, ATP1B2, ATP1B3 controls transport of the chemical sodium(1+) [PMID 2430951, 2477373, 2559024, 2838329, 8798450, 8918259 and 7 more]; potassium(1+) [PMID 2430951, 2477373, 2559024, 2838329, 8798450, 8833915 and 10 more].
CLCNKA controls transport of the chemical chloride [PMID 1315307, 1321750, 1379744, 1664410, 1849271, 2155780 and 47 more].
CLIC2 controls transport of the chemical chloride.
FXYD2 controls transport of the chemical potassium(1+), sodium(1+) [PMID 2430951, 2477373, 2559024, 2838329, 8798450, 8918259 and 7 more].
HCN4 controls transport of the chemical sodium(1+); potassium(1+) [PMID 9023774, 9230439, 9452476, 9831708, 10025409, 10219239 and 51 more].
Each of SCN5A, SCNN1A, SCNN1B, SCNN1D, SCNN1G controls transport of the chemical sodium(1+) [PMID 1309946, 1325650, 7720699, 8626462, 8987816, 9037075 and 38 more].
SLC12A1 controls transport of the chemical chloride, potassium(1+) [PMID 7629105, 8640224, 10617769, 12657561, 12739168]; sodium(1+) [PMID 7629105, 8640224].
SLC12A3 controls transport of the chemical chloride [PMID 8528245, 8670281, 8812482, 12739168]; sodium(1+) [PMID 8528245, 8812482].
SLC12A6 controls transport of the chemical chloride, potassium(1+) [PMID 8663127, 10187864, 10347194, 10600773, 12106695, 12368912 and 3 more].
SLC14A2 controls transport of the chemical urea [PMID 2490366, 7989337, 8063771, 8559252, 8647271, 8806637 and 14 more].
SLC1A1 controls transport of the chemical L-alpha-amino acid; sodium(1+) [PMID 7521911, 7791878, 7859077, 7914198, 9108121, 11242046 and 2 more].
SLC22A2 controls transport of the chemical organic cation.
SLC22A6 controls transport of the chemical organic anion.
SLC38A4 controls transport of the chemical L-alpha-amino acid, sodium(1+).
Each of SLC3A1, SLC7A9 controls transport of the chemical L-cysteine.
SLC3A2 controls transport of the chemical L-alpha-amino acid, amino acid; sodium(1+) [PMID 9878049, 10903140].
SLC4A1 controls transport of the chemical hydrogencarbonate [PMID 2594752, 3015590, 7506871, 7530501, 7683425, 7923606 and 11 more].
SLC6A20 controls transport of the chemical chloride [PMID 15632147, 18195088, 18400692, 19184091, 19657969]; proline; sodium(1+) [PMID 15632147].
Each of SLC7A5, SLC7A8 controls transport of the chemical amino acid.
Each of SLC7A6, SLC7A7 controls transport of the chemical L-alpha-amino acid; sodium(1+) [PMID 9878049, 10903140].
Each of SNTA1, SNTB1, SNTB2 controls transport of the chemical sodium(1+).
Found in complexes with one another: ATP1A1, ATP1A2, ATP1A3, ATP1A4, ATP1B1, ATP1B2, ATP1B3, FXYD2 [PMID 14681455, 18075585, 19542013, 21228272, 25772291, 35803952 and 1 more].
Found in complexes with one another: SLC3A2, SLC7A5 [PMID 9751058, 14681455, 30867591, 33758168].
Found in complexes with one another: SLC3A2, SLC7A6 [PMID 10903140, 11311135, 14681455, 23940088, 36830670].
Found in complexes with one another: SLC3A2, SLC7A7 [PMID 9878049, 11311135, 14681455, 23940088, 36830670].
Found in complexes with one another: SLC3A2, SLC7A8 [PMID 11507094, 14681455, 33758168, 36310334].
Found in complexes with one another: SCNN1A, SCNN1B, SCNN1D, SCNN1G [PMID 7499195, 12136275, 14681455, 15821171, 16423824, 21775436 and 1 more].
Found in complexes with one another: SLC3A1, SLC7A9 [PMID 14681455, 32494597, 32817565].

Genes (36): ATP1A1, ATP1A2, ATP1A3, ATP1A4, ATP1B1, ATP1B2, ATP1B3, CLCNKA, CLIC2, FXYD2, HCN4, SCN5A, SCNN1A, SCNN1B, SCNN1D, SCNN1G, SLC12A1, SLC12A3, SLC12A6, SLC14A2, SLC1A1, SLC22A2, SLC22A6, SLC38A4, SLC3A1, SLC3A2, SLC4A1, SLC6A20, SLC7A5, SLC7A6, SLC7A7, SLC7A8, SLC7A9, SNTA1, SNTB1, SNTB2
Small molecules (11): L-alpha-amino acid; L-cysteine; amino acid; chloride; hydrogencarbonate; organic anion; organic cation; potassium(1+); proline; sodium(1+); urea

Pathway: Cystinuria